EC 1.13.11.52: indoleamine 2,3-dioxygenase (BRENDA) (part 16 of 19)
Reaction: D-tryptophan + O2 = N-formyl-D-kynurenine
Inhibitors (-) in Oryctolagus cuniculus: CO (negatively cooperative) [Sono 1990]; imidazole (negatively cooperative or competitive) [Sono 1990]; n-butyl isocyanide (heme ligand which binds tightly to the ferrous enzyme) [Sono 1989a]; Superoxide dismutase (80-98% inhibition) [Sono 1989a]; diethyldithiocarbamate (5 mM, markedly enhances activity) [Yoshida 1984]; Superoxide dismutase [Yoshida 1984]; H2O2 (inactivated by H2O formed by ascorbic acid in presence of methylen blue) [Shimizu 1978]; CN- [Yamamoto 1970]; CO [Yamamoto 1970, Sono 1989c]; N3- [Yamamoto 1970]; NH2OH [Yamamoto 1970]; Superoxide dismutase (can be inhibited by diethyldithiocarbamate) [Hayaishi 1996]; tyron [Hayaishi 1996]; 4-phenylimidazole (heme ligand, non competitive, 0.1 M potassium phosphate buffer (pH 5.5-8), 0.1 M Tris-HCl buffer (pH 7.5-8), 25°C) [Sono 1989b]; cyanide (heme ligand, competitive for the ferric enzyme) [Sono 1989b, Sono 1989c]; D-tryptophan [Sono 1989b]; norharman (non competitive, competitive for the ferric enzyme, 0.1 M potassium phosphate buffer (pH 5.5-8), 0.1 M Tris-HCl buffer (pH 7.5-8), 25°C) [Sono 1989b]; 3-indoleethanol (lowers Km value for D-tryptophan by 25% at pH 7, enhances Vmax by 40-60%) [Sono 1989c]; azide [Sono 1989c]; indole (lowers Km value for D-tryptophan by 60% at pH 7, lowers Vmax by 12-24%, at 1 mM lowers activity by 13%) [Sono 1989c]; 3-indoleethanol and indole affect the L-tryptophan affinity of the ferrous enzyme, indole enhances affinity of enzyme for cyanide and azide and norharman, L-tryptophan lowers norharman affinity for the ferrous dioxygenase [Sono 1989c]; NO [Sono 1989c]; norharman (can bind to the ferric and ferrous enzyme to from a quarternary complex) [Sono 1989c]; O2 [Sono 1989c]; CO (reversed by illumination) [Yamamoto 1967]; hydroxylamine sulfate (0.1 mM causes 79% inhibition, 1 mM causes 94% inhibition) [Yamamoto 1967]; KCN [Yamamoto 1967]; L-tryptophan (substrate inhibition) [Yamamoto 1967]; not inhibited by catalase and D-tryptophan [Yamamoto 1967]; Sodium azide (1 mM causes 20% inhibition) [Yamamoto 1967]; Tiron (1 mM causes 40% inhibition) [Yamamoto 1967]; dexamethasone [Thomas 1999]
Ki in Oryctolagus cuniculus: 0.05 mM for D-tryptophan (0.1 M potassium phosphate buffer (pH 6-8), 0.025 mM methylene blue, 0.2 mg catalase, 10 mM ascorbic acid, 50 nM dioxygenase, 25°C) [Sono 1989b]
KM in Oryctolagus cuniculus: 0.0065 mM for L-tryptophan (pH 8.0) [Sono 1990]; 0.009 mM for L-tryptophan (pH 7.5) [Sono 1990]; 0.013 mM for L-tryptophan (pH 7.0) [Sono 1990]; 0.025 mM for L-tryptophan (pH 6.5) [Sono 1990]; 0.05 mM for L-tryptophan (pH 6.0) [Sono 1990]; 0.25 mM for L-tryptophan (pH 5.5) [Sono 1990]; 0.02 mM for 5-hydroxy-L-tryptophan (24°C) [Shimizu 1978]; 0.045 mM for L-Trp (24°C) [Shimizu 1978]; 0.075 mM for tryptamine (24°C) [Shimizu 1978]; 0.1 mM for serotonin (24°C) [Shimizu 1978]; 0.4 mM for D-Trp (24°C) [Shimizu 1978]; 0.6 mM for 5-hydroxy-D-tryptophan (24°C) [Shimizu 1978]; 0.02 mM for L-Trp [Yamamoto 1970]; 0.3 mM for D-Trp [Yamamoto 1970]; 0.83 mM for D-tryptophan (0.1 M potassium phosphate buffer (pH 6-8), 0.025 mM methylene blue, 0.2 mg catalase, 10 mM ascorbic acid, 50 nM dioxygenase, 25°C) [Sono 1989b]; 0.005 mM for L-tryptophan (pH 6.0) [Sono 1989c]; 0.66 mM for D-tryptophan (pH 7.0, 1 mM indole) [Sono 1989c]; 1.3 mM for D-tryptophan (pH 7.0, 1 mM 3-indoleethanol) [Sono 1989c]; 1.7 mM for D-tryptophan (pH 7.0) [Sono 1989c]
kcat in Oryctolagus cuniculus: 1.65 s-1 for L-Trp (24°C) [Yoshida 1987]; 0.00283 s-1 for serotonin (24°C) [Shimizu 1978]; 0.00483 s-1 for tryptamine (24°C) [Shimizu 1978]; 0.00967 s-1 for 5-hydroxy-D-tryptophan (24°C) [Shimizu 1978]; 0.0433 s-1 for 5-hydroxy-L-tryptophan (24°C) [Shimizu 1978]; 1.18 s-1 for D-Trp (24°C) [Shimizu 1978]; 1.65 s-1 for L-Trp [Shimizu 1978]
Specific activity in Oryctolagus cuniculus: 2.85 µmol/min/mg [Shimizu 1978]; 0.234 µmol/min/mg [Yamamoto 1970]; 0.01 µmol/min/mg (ascending colon, 0.05 mM potassium phosphate buffer (pH 7.5), 0.005 mM methylene blue, 0.01 mM ascorbic acid, 0.003 mM tryptophan, 37°C) [Yamamoto 1967]; 0.01 µmol/min/mg (caecum, 0.05 mM potassium phosphate buffer (pH 7.5), 0.005 mM methylene blue, 0.01 mM ascorbic acid, 0.003 mM tryptophan, 37°C) [Yamamoto 1967]; 0.04 µmol/min/mg (small intestine IV, 0.05 mM potassium phosphate buffer (pH 7.5), 0.005 mM methylene blue, 0.01 mM ascorbic acid, 0.003 mM tryptophan, 37°C) [Yamamoto 1967]; 0.05 µmol/min/mg (small intestine proximal portion, 0.05 mM potassium phosphate buffer (pH 7.5), 0.005 mM methylene blue, 0.01 mM ascorbic acid, 0.003 mM tryptophan, 37°C) [Yamamoto 1967]; 0.07 µmol/min/mg (small intestine V, 0.05 mM potassium phosphate buffer (pH 7.5), 0.005 mM methylene blue, 0.01 mM ascorbic acid, 0.003 mM tryptophan, 37°C) [Yamamoto 1967]; 0.08 µmol/min/mg (appendix, 0.05 mM potassium phosphate buffer (pH 7.5), 0.005 mM methylene blue, 0.01 mM ascorbic acid, 0.003 mM tryptophan, 37°C) [Yamamoto 1967]; 0.15 µmol/min/mg (appendix, 0.05 mM potassium phosphate buffer (pH 7.5), 0.005 mM methylene blue, 0.01 mM ascorbic acid, 0.003 mM tryptophan, 37°C) [Yamamoto 1967]; 5.19 µmol/min/mg (small intestine VI, 0.05 mM potassium phosphate buffer (pH 7.5), 0.005 mM methylene blue, 0.01 mM ascorbic acid, 0.003 mM tryptophan, 37°C) [Yamamoto 1967]; 6.97 µmol/min/mg (small intestine distal portion, 0.05 mM potassium phosphate buffer (pH 7.5), 0.005 mM methylene blue, 0.01 mM ascorbic acid, 0.003 mM tryptophan, 37°C) [Yamamoto 1967]; 234 µmol/min/mg (enzyme after purification, 0.05 mM potassium phosphate buffer (pH 7.5), 0.005 mM methylene blue, 0.01 mM ascorbic acid, 0.003 mM tryptophan, 37°C) [Yamamoto 1967]
Source tissue in Oryctolagus cuniculus: liver [Badawy 1979, Uchida 1983, Sono 1984, Watanabe 1980]; intestine [Uchida 1983, Yoshida 1987, Yamamoto 1970, Hayaishi 1996, Yamamoto 1967, Hirata 1977]; small intestine [Sono 1990, Sono 1989a, Yoshida 1984, Shimizu 1978, Frumento 2002, Sono 1989b, Sono 1989c, Kobayashi 1989, Takikawa 2005]; brain (activity with D-Trp and L-Trp) [Hayaishi 1976]; liver (liver enzyme is specific for L-Trp) [Hayaishi 1976]; lung (activity with L-Trp and D-5-hydroxytryptophan) [Hayaishi 1976]; lung [Thomas 1999, Takikawa 2005]; brain [Takikawa 2005]; colon [Takikawa 2005]; kidney [Takikawa 2005]; large intestine [Takikawa 2005]; spleen [Takikawa 2005]; stomach [Takikawa 2005]
Post-translational modification in Oryctolagus cuniculus: glycoprotein (contains approximately 5% carbohydrate per weight) [Yoshida 1987, Yoshida 1984]; glycoprotein (1.2 galactose, 2.6 mannose, 5.2 N-acetylglucosamine and 0.8 sialic acid residues per mol of enzyme) [Yoshida 1987, Shimizu 1978]; glycoprotein (5.4% carbohydrate) [Shimizu 1978]
Subunits in Oryctolagus cuniculus: monomer (1 * 40000, SDS-PAGE) [Shimizu 1978]; monomer (1 * 41000, sedimentation velocity experiments in presence of 6 M guanidine HCl) [Shimizu 1978]; monomer [Ishimura 1980]; tetramer [Rafice 2009]
Molecular weight in Oryctolagus cuniculus: 40000 Da (1 * 40000, SDS-PAGE) [Shimizu 1978]; 41000 Da (1 * 41000, sedimentation velocity experiments in presence of 6 M guanidine HCl) [Shimizu 1978]; 42000 Da (sedimentation velocity experiments) [Shimizu 1978]; 54000 Da (gel filtration) [Shimizu 1978]; 105000 Da (enzyme from intestine, gel filtration) [Hayaishi 1976]; 190000 Da (about 190000 Da in eukaryotes) [Rafice 2009]
pH optimum in Oryctolagus cuniculus: 6.5 (L-Trp) [Yamamoto 1970]; 7.5 (D-Trp) [Yamamoto 1970]; 7 [Sono 1989b]; 6.5 (L-tryptophan) [Yamamoto 1967]; 7.5 (D-tryptophan) [Yamamoto 1967]
pH range in Oryctolagus cuniculus: 5.5-8 [Sono 1989b]; 5.5-8 (5% activity loss at pH 5.5, 10% activity loss at pH 7, 20% activity loss at pH 8) [Yamamoto 1967]
pH stability in Oryctolagus cuniculus: 4 (4°C, 6 h, 52% loss of activity) [Shimizu 1978]; 5 (4°C, 6 h, 7% loss of activity) [Shimizu 1978]; 6 (4°C, no loss of activity after 6 h) [Shimizu 1978]; 7 (4°C, 6 h, 15% loss of activity) [Shimizu 1978]; 8 (4°C, 6 h, 55% loss of activity) [Shimizu 1978]
Thermal stability in Oryctolagus cuniculus: 55 °C (pH 6.0, 5 min, 43% loss of dioxygenase activity on L-Trp and D-Trp, 55% loss ofter 10 min, 70% loss ofter 20 min) [Shimizu 1978]
Storage in Oryctolagus cuniculus: -70°C, stable for at least 2 months [Shimizu 1978]
Oxidation stability in Oryctolagus cuniculus: leuco-methylene blue reduces ferric enzyme [Sono 1989a]; highly autoxidizable, requires superoxide anion or a reductant such as ascorbic acid and methylene blue as cofactors [Sono 1989c]
Purification in Oryctolagus cuniculus: enzyme from intestine [Hayaishi 1976, Yamamoto 1970]; homogenization, ammonium sulfate precipitation [Yamamoto 1967]
Names used in Oryctolagus cuniculus: IDO [Hayaishi 1996, Thomas 1999]; tryptophan 2,3-dioxygenase [Rafice 2009]

Protein in Rattus norvegicus: studied in [Badawy 1979, Feigelson 1974, Uchida 1983, Salter 1995, Dick 2001, Stowell 1983, Schmid 1982, Rouach 1979, Ren 1996, Schutz 1972, Brady 1972, Knox 1970, Schimke 1970, Ishiguro 1993, Daya 2000, Manandhar 2002, Loh 1972, Comai 2005, Liao 2007, Mueller 2008b, Forouzandeh 2010]; Tdo2 (P21643) (Tdo2 (P21643): definite classification as EC 1.13.11.11 based on protein sequence) [Maezono 1990]; Sprague Dawley; indoleamine 2,3-dioxygenase from small intestine; tryptophan 2,3-dioxygenase from liver [Dang 2000]; tryptophan 2,3-dioxygenase from liver [Ishimura 1980]; Sprague Dawley [Watanabe 1980]; male Sprague-Dawley [Comai 2006]; Ido1 (Q9ERD9) [Yuasa 2007]
Natural substrates and products in Rattus norvegicus: L-Trp + O2 -> L-formylkynurenine (regulation of enzyme activity) [Feigelson 1974]; L-Trp + O2 -> L-formylkynurenine (key enzyme of tryptophan catabolism, importance as regulator of whole-body tryptophan catabolism and brain levels of tryptophan and serotonin) [Salter 1995]; D-tryptophan + O2 -> N-formyl-D-kynurenine [Dang 2000, Loh 1972]; L-Trp + O2 -> L-formylkynurenine (indoleamine 2,3-dioxygenase and tryptophan 2,3-dioxygenase catalyze the rate-limiting step in the kynurenine pathway from Trp to quinolinic acid) [Dang 2000]; L-tryptophan + O2 -> N-formyl-L-kynurenine (no activity with oxygen concentrations below 0.1 mM, maximum activity at 1.15 mM oxygen) [Dang 2000]; L-tryptophan + O2- -> N-formyl-L-kynurenine [Dang 2000]; L-Trp + O2 -> L-formylkynurenine (enzyme controls the physiological flux of Trp into both the serotonergic and kynureninic pathways) [Dick 2001]; L-Trp + O2 -> L-formylkynurenine (regulatory control) [Ishimura 1980]; L-Trp + O2 -> L-formylkynurenine (key regulatory enzyme, though irreversible degradation, controls the flux of tryptophan through physiologically relevant pathways) [Ren 1996]; L-Trp + O2 -> L-formylkynurenine (the skin enzyme may play an important role in the initiation or suppression of rat hair growth) [Ishiguro 1993]; L-tryptophan + O2 -> N-formyl-L-kynurenine [Loh 1972, Forouzandeh 2010]; L-tryptophan + O2 -> N-formyl-L-kynurenine (rate-limiting enzyme in L-tryptophan catabolism and thus a key serotonergic determinant) [Liao 2007]
Substrates and products in Rattus norvegicus: L-Trp + O2 -> L-formylkynurenine [Badawy 1979, Feigelson 1974, Maezono 1990, Uchida 1983, Salter 1995, Dick 2001, Stowell 1983, Schmid 1982, Ishimura 1980, Rouach 1979, Ren 1996, Schutz 1972, Brady 1972, Knox 1970, Ishiguro 1993, Daya 2000, Comai 2005]; DL-6-fluorotryptophan + O2 -> ? [Feigelson 1974]; DL-6-methyltryptophan -> ? [Feigelson 1974]; no activity with D-Trp [Feigelson 1974]; L-Trp + O2 -> L-formylkynurenine (tryptophan 2,3-dioxygenase activity is appreciable even at 0.03 mM oxygen and rises steeply to a maximum at 0.04 mM) [Dang 2000]; D-Trp + O2 -> N-formyl-D-kynurenine [Schimke 1970]; L-Trp + O2 -> L-formylkynurenine (enzyme from liver is specific for) [Schimke 1970]; L-tryptophan + O2 -> N-formyl-L-kynurenine [Watanabe 1980, Yuasa 2007]; D-tryptophan + O2 -> N-formyl-D-kynurenine [Yuasa 2007]
Cofactors in Rattus norvegicus: heme (enzyme contains heme) [Badawy 1979]; heme (the already active reduced holoenzyme does not require haematin for activity, the heme-free predominant apoenzyme does) [Badawy 1979]; heme (enzyme contains two heme moieties) [Feigelson 1974]; heme (enzyme contains 2 protoheme IV per molecule) [Maezono 1990]; heme (the ferric form of the enzyme shows magnetic CD spectra ascribable to a high spin protohemoprotein at neutral pH) [Uchida 1983]; heme (2 mol of heme per tetramer) [Ishimura 1980, Schutz 1972, Brady 1972]; heme [Yuasa 2007, Mueller 2008b, Forouzandeh 2010]; heme (TDO is regulated by heme, its prosthetic moiety, as its expression and function are significantly reduced after acute hepatic heme depletion) [Liao 2007]
Metals and ions in Rattus norvegicus: copper (enzyme contains 2 copper moieties) [Feigelson 1974]; copper (contains 2 gatom of copper per mol of enzyme) [Brady 1972]
Activators (+) in Rattus norvegicus: ascorbic acid (tryptophan 2,3-dioxygenase: maximal activity at 10 mM ascorbate) [Dang 2000]; hyperbaric oxygen [Dang 2000]; O2- [Dang 2000]; 4-Hydroxypyrazole (below 0.1 mM, activation) [Rouach 1979]; cortisone (subcutaneously) [Loh 1972]; D-tryptophan (2g subcutaneously) [Loh 1972]; hematine [Loh 1972]; L-tryptophan (2g subcutaneously) [Loh 1972]
Inhibitors (-) in Rattus norvegicus: DL-4-fluorotryptophan [Feigelson 1974]; DL-4-methyltryptophan [Feigelson 1974]; DL-5-fluorotryptophan [Feigelson 1974]; DL-5-Methyltryptophan [Feigelson 1974]; indole [Feigelson 1974]; Indolepropionic acid [Feigelson 1974]; L-5-hydroxytryptophan [Feigelson 1974]; no inhibition by D-5-hydroxytryptophan [Feigelson 1974]; tryptamine [Feigelson 1974]; (E)-6-fluoro-3-[2-(3-pyridyl)vinyl]-1H-indole [Salter 1995]; 4-Hydroxypyrazole [Rouach 1979]; diethyldithiocarbamate [Brady 1972]; acetaminophen (no affect on holoenzyme, significant inhibition of apoenzyme, changes in brain serotonin levels due to inhibition of hepatic tryptophan 2,3-dioxygenase) [Daya 2000]; acyclovir [Mueller 2008b]
Ki in Rattus norvegicus: 0.01 mM for L-5-hydroxytryptophan [Feigelson 1974]; 0.12 mM for DL-5-fluorotryptophan [Feigelson 1974]; 0.14 mM for indole [Feigelson 1974]; 0.19 mM for DL-5-Methyltryptophan [Feigelson 1974]; 0.28 mM for DL-4-methyltryptophan [Feigelson 1974]; 0.33 mM for DL-4-fluorotryptophan [Feigelson 1974]; 0.000051 mM for (E)-6-fluoro-3-[2-(3-pyridyl)vinyl]-1H-indole [Salter 1995]; 0.03 mM for 4-Hydroxypyrazole [Rouach 1979]
KM in Rattus norvegicus: 0.037 mM for O2 (pH 8.0) [Feigelson 1974]; 0.25 mM for L-Trp (pH 8.0) [Feigelson 1974]; 2.8 mM for oxygen (pH 6.5, 37°C) [Dang 2000]; 0.4 mM for D-Trp [Schimke 1970]
kcat in Rattus norvegicus: 420 per min, formylkynurenine formed [Feigelson 1974]
Specific activity in Rattus norvegicus: 2.5 µmol/min/mg [Feigelson 1974]; 0.145 µmol/min/mg (small intestine, in 5.2 atm oxygen, 50 mM potassium phosphate buffer, pH 6.5, 0.025 mM methylene blue, 20 mM ascorbate, 0.05 mM catalase, 0.4 mM L-tryptophan, 37°C) [Dang 2000]; 0.24 µmol/min/mg (small intestine, in 1.2 atm oxygen, 50 mM potassium phosphate buffer, pH 6.5, 0.025 mM methylene blue, 20 mM ascorbate, 0.05 mM catalase, 0.4 mM L-tryptophan, 37°C) [Dang 2000]; 0.38 µmol/min/mg (small intestine, in air, 50 mM potassium phosphate buffer, pH 6.5, 0.025 mM methylene blue, 20 mM ascorbate, 0.05 mM catalase, 0.4 mM L-tryptophan, 37°C) [Dang 2000]; influence of some methodological factors on measurement of tryptophan oxygenase activities in crude homogenates of rat liver [Stowell 1983]; 2.6 µmol/min/mg [Schutz 1972]; 3.08 µmol/min/mg [Schimke 1970]; 0.000192 µmol/min/mg (L-tryptophan, Tris-buffer, pH 8.0, 0.0001 mM methylene blue and 0.001 mM each of ATP and Mg2+, 37°C, 90 min, no rat-pretreatment) [Loh 1972]; 0.000208 µmol/min/mg (D-tryptophan, Tris-buffer, pH 8.0, 0.0001 mM methylene blue and 0.001 mM each of ATP and Mg2+, 37°C, 90 min, no rat-pretreatment) [Loh 1972]; 0.000224 µmol/min/mg (D-tryptophan, Tris-buffer, pH 8.0, 0.0001 mM methylene blue and 0.001 mM each of ATP and Mg2+, 37°C, 90 min, rat-pretreatment with neomycin) [Loh 1972]; 0.000245 µmol/min/mg (L-tryptophan, Tris-buffer, pH 8.0, 0.0001 mM methylene blue and 0.001 mM each of ATP and Mg2+, 37°C, 90 min, rat-pretreatment with cortisone) [Loh 1972]; 0.000256 µmol/min/mg (D-tryptophan, Tris-buffer, pH 8.0, 0.0001 mM methylene blue and 0.001 mM each of ATP and Mg2+, 37°C, 90 min, rat-pretreatment with cortisone) [Loh 1972]; 0.000272 µmol/min/mg (L-tryptophan, Tris-buffer, pH 8.0, 0.0001 mM methylene blue and 0.001 mM each of ATP and Mg2+, 37°C, 90 min, rat-pretreatment with D-tryptophan) [Loh 1972]; 0.000277 µmol/min/mg (D-tryptophan, Tris-buffer, pH 8.0, 0.0001 mM methylene blue and 0.001 mM each of ATP and Mg2+, 37°C, 90 min, rat-pretreatment with D-tryptophan) [Loh 1972]
Function in Rattus norvegicus: physiological function (IDO-expressing skin substitutes significantly suppress T cell infiltration and improve neovascularization by 4fold) [Forouzandeh 2010]
Localisation in Rattus norvegicus: cytosol [Badawy 1979, Feigelson 1974, Dick 2001, Liao 2007]
Source tissue in Rattus norvegicus: liver [Badawy 1979, Feigelson 1974, Maezono 1990, Uchida 1983, Salter 1995, Dick 2001, Stowell 1983, Schmid 1982, Rouach 1979, Ren 1996, Schutz 1972, Knox 1970, Schimke 1970, Daya 2000, Manandhar 2002, Watanabe 1980, Loh 1972, Liao 2007, Mueller 2008b]; brain [Dang 2000]; liver (tryptophan 2,3-dioxygenase) [Dang 2000]; small intestine [Dang 2000]; small intestine (indoleamine 2,3-dioxygenase) [Dang 2000]; skin [Ishiguro 1993, Forouzandeh 2010]; intestine (intestinal mucosa of rat exhibits lower activity than in rabbit) [Loh 1972]; liver (activity is low in newborn rats, increases up to the age of 2-3 months and decreases from 3 months of age to 18 months) [Comai 2005]; brain (in the group of rats aged 12 months, the highest specific activity is found in the small intestine) [Comai 2006]; kidney (low activity in rats aged 2-3 months or 12 months) [Comai 2006]; lung (low activity, activity is not age-related) [Comai 2006]; small intestine (in newborn rats IDO activity is present only in small intestine. In the group of rats aged 2-3 months, the highest specific activity is found in the small intestine, decrease of enzyme activity in relation to age) [Comai 2006]; hepatocyte (primary hepatocyte) [Liao 2007]; fibroblast [Forouzandeh 2010]
Variants in Rattus norvegicus: H238A (mutant retains little or no heme, strong reduction of activity) [Dick 2001]; H75A (mutant retains little or no heme, strong reduction of activity) [Dick 2001]
Subunits in Rattus norvegicus: tetramer (alpha2beta2, 2 * 43000 + 2 * 43000, SDS-PAGE) [Feigelson 1974, Schutz 1972]; tetramer [Maezono 1990]; tetramer (4 * 47796, calculation from nucleotide sequence) [Maezono 1990]; a 46000 Da species and a 49000 Da species are detected by SDS-PAGE. The 46000 Da species is shorter than the 49000 Da species by 19 amino acid residues including six His residues at the end. A limited proteolysis appears to occur between Tyr13 and Thr14 of the original polypeptide chain [Manandhar 2002]
Molecular weight in Rattus norvegicus: 43000 Da (alpha2beta2, 2 * 43000 + 2 * 43000, SDS-PAGE) [Feigelson 1974, Schutz 1972]; 167000 Da (gel filtration, sucrose density gradient centrifugation, equilibrium sedimentation) [Feigelson 1974]; 47796 Da (4 * 47796, calculation from nucleotide sequence) [Maezono 1990]; 167000 Da [Ishimura 1980]; 167000 Da (high speed equilibrium sedimentation) [Schutz 1972]; 160000-180000 Da (gel filtration, sucrose density gradient centrifugation) [Schimke 1970]; 16000 Da (enzyme from skin, gel filtration) [Ishiguro 1993]; 42000 Da (SDS-PAGE) [Forouzandeh 2010]
Stability in Rattus norvegicus: enzyme is most stable in presence of L-Trp or alpha-methyl-DL-tryptophan, and in absence of oxygen [Schimke 1970]
Storage in Rattus norvegicus: pH 7.0, anaerobically stored in 0.1 M potassium phosphate buffer containing L-Trp, quite stable [Feigelson 1974]; -9°C, pH 7, stable in 0.1 M phosphate buffer with Trp and DTT, for at least 2 weeks [Knox 1970]; 4°C, 7-10 d, about 50% loss of activity [Schimke 1970]
Oxidation stability in Rattus norvegicus: most stable in absence of oxygen [Schimke 1970]
Cloning in Rattus norvegicus: construction of a cDNA clone and its use in isolating genomic clones containing the structural gene [Schmid 1982]; expression in Escherichia coli [Ren 1996]; enzyme with a His tag at the N-terminus is expressed in Escherichia coli JM109 harboring plasmid pUC18 carrying the full-length cDNA of TDO [Manandhar 2002]
Purification in Rattus norvegicus: tissues thawed at room temperature, homogenized in 0.14 M potassium chloride plus 20 mM potassium phosphate, pH 7.0 [Dang 2000]; expression of a fully functional enzyme in Escherichia coli [Ren 1996]; dialysis, lyophilization [Loh 1972]
Application in Rattus norvegicus: medicine (rate-limiting enzyme in kynurenine pathway) [Dang 2000]; medicine (engraftment of IDO expressing skin substitutes on the back of rats significantly improves healing progression over 7 days compared with both nontreated and non-IDO-expressing skin substitutes) [Forouzandeh 2010]
Names used in Rattus norvegicus: TDO [Maezono 1990, Manandhar 2002]; TDO2 [Maezono 1990]; L-tryptophan 2,3-dioxygenase [Manandhar 2002]; tryptophan 2,3-dioxygenase [Comai 2005]; IDO [Comai 2006, Yuasa 2007, Forouzandeh 2010]; tryptophan-2,3-dioxygenase [Mueller 2008b]

References:
[Badawy 1979] Badawy, A.A. Central role of tryptophan pyrrolase in haem metabolism (1979), Biochem. Soc. Trans., 7, 575-583.
[Feigelson 1974] Feigelson, P.; Brady, F.O. Heme-containing dioxygenases (1974), Mol. Mech. Oxygen Activ. (Hayaishi, O., ed.) Academic Press, New York, , 87-133.
[Maezono 1990] Maezono, K.; Tashiro, K.; Nakamura, T. Deduced primary structure of rat tryptophan-2,3-dioxygenase (1990), Biochem. Biophys. Res. Commun., 170, 176-181.
[Uchida 1983] Uchida, K.; Shimizu, T.; Makino, R.; Sakaguchi, K.; Iizuka, T.; Ishimura, Y. Magnetic and natural circular dichroism of L-tryptophan 2,3-dioxygenases and indoleamine 2,3-dioxygenase. I. Spectra of ferric and ferrous high spin forms (1983), J. Biol. Chem., 258, 2519-2525.
[Sono 1990] Sono, M. Spectroscopic and equilibrium studies of ligand and organic substrate binding to indolamine 2,3-dioxygenase (1990), Biochemistry, 29, 1451-1460.
[Sono 1989a] Sono, M. The roles of superoxide anion and methylene blue in the reductive activation of indoleamine 2,3-dioxygenase by ascorbic acid or by xanthine oxidase-hypoxanthine (1989), J. Biol. Chem., 264, 1616-1622.
[Yoshida 1987] Yoshida, R.; Hayaishi, O. Indoleamine 2,3-dioxygenase (1987), Methods Enzymol., 142, 188-195.
[Sono 1984] Sono, M.; Dawson, J.H. Extensive studies of the heme coordination structure of indoleamine 2,3-dioxygenase and of tryptophan binding with magnetic and natural circular dichroism and electron paramagnetic resonance spectroscopy (1984), Biochim. Biophys. Acta, 789, 170-187.
[Yoshida 1984] Yoshida, R.; Hayaishi, O. Overview: superoxygenase (1984), Methods Enzymol., 105, 61-70.
[Shimizu 1978] Shimizu, T.; Nomiyama, S.; Hirata, F.; Hayaishi, O. Indoleamine 2,3-dioxygenase. Purification and some properties (1978), J. Biol. Chem., 253, 4700-4706.
[Salter 1995] Salter, M.; Hazelwood, R.; Pogson, C.I.; Iyer, R.; Madge, D.J. The effects of a novel and selective inhibitor of tryptophan 2,3-dioxygenase on tryptophan and serotonin metabolism in the rat (1995), Biochem. Pharmacol., 49, 1435-1442.
[Dang 2000] Dang, Y.; Dale, W.E.; Brown, O.R. Comparative effects of oxygen on indoleamine 2,3-dioxygenase and tryptophan 2,3-dioxygenase of the kynurenine pathway (2000), Free Radic. Biol. Med., 28, 615-624.
[Dick 2001] Dick, R.; Murray, B.P.; Reid, M.J.; Correia, M.A. Structure-Function Relationships of Rat Hepatic Tryptophan 2,3-Dioxygenase: Identification of the Putative Heme-Ligating Histidine Residues (2001), Arch. Biochem. Biophys., 392, 71-78.
[Frumento 2002] Frumento, G.; Rotondo, R.; Tonetti, M.; Damonte, G.; Benatti, U.; Ferrara, G.B. Tryptophan-derived catabolites are responsible for inhibition of T and natural killer cell proliferation induced by indoleamine 2,3-dioxygenase (2002), J. Exp. Med., 196, 459-468.
[Stowell 1983] Stowell, L.; Morland, J. The influence of some methodological factors on measurement of tryptophan oxygenase activities in crude homogenates of rat liver (1983), Biochem. J., 209, 831-836.
[Schmid 1982] Schmid, W.; Scherer, G.; Danesch, U.; Zentgraf, H.; Matthias, P.; Strange, C.M.; Roewekamp, W.; Schuetz, G. Isolation and characterization of the rat tryptophan oxygenase gene (1982), EMBO J., 1, 1287-1293.
[Ishimura 1980] Ishimura, Y.; Makino, R.; Iizuka, T. Regulatory control and catalytic mechanisms of L-tryptophan 2,3-dioxygenase (pyrrolase) (1980), Adv. Enzyme Regul., 18, 291-302.
[Rouach 1979] Rouach, H.; Ribiere, C.; Nordmann, J.; Nordmann, R. In vitro inhibition of rat liver tryptophan oxygenase by 4-hydroxypyrazole (1979), FEBS Lett., 101, 149-152.
[Hayaishi 1976] Hayaishi, O. Properties and function of indoleamine 2,3-dioxygenase (1976), J. Biochem., 79, 13p-21p.
[Ren 1996] Ren, S.; Liu, H.; Licad, E.; Correia, M.A. Expression of rat liver tryptophan 2,3-dioxygenase in Escherichia coli: structural and functional characterization of the purified enzyme (1996), Arch. Biochem. Biophys., 333, 96-102.
[Schutz 1972] Schutz, G.; Feigelson, P. Purification and properties of rat liver tryptophan oxygenase (1972), J. Biol. Chem., 247, 5327-5332.
[Brady 1972] Brady, F.O.; Monaco, M.E.; Forman, H.J.; Schutz, G.; Feigelson, P. On the role of copper in activation of and catalysis by tryptophan-2,3-dioxygenase (1972), J. Biol. Chem., 247, 7915-7922.
[Knox 1970] Knox, W.E.; Yip, A.; Reshef, L. L-Tryptophan 2,3-dioxygenase (tryptophan pyrrolase) (rat liver) (1970), Methods Enzymol., 17A, 415-421.
[Schimke 1970] Schimke, R.T. L-Tryptophan 2,3-dioxygenase (tryptophan pyrrolase) (rat liver) (1970), Methods Enzymol., 17A, 421-428.
[Yamamoto 1970] Yamamoto, S.; Hayaishi, O. Tryptophan 2,3-dioxygenase (tryptophan pyrrolase) (rabbit intestine) (1970), Methods Enzymol., 17A, 434-438.
[Ishiguro 1993] Ishiguro, I.; Naito, J.; Saito, K.; Nagamura, Y. Skin L-tryptophan-2,3-dioxygenase and rat hair growth (1993), FEBS Lett., 329, 178-182.
[Daya 2000] Daya, S.; Anoopkumar-Dukie, S. Acetaminophen inhibits liver trytophan-2,3-dioxygenase activity with a concomitant rise in brain serotonin levels and a reduction in urinary 5-hydroxyindole acetic acid (2000), Life Sci., 67, 235-240.
[Manandhar 2002] Manandhar, S.P.; Shimada, H.; Nagano, S.; Egawa, T.; Ishimura, Y. Subunit structure of recombinant rat liver L-tryptophan 2,3-dioxygenase (2002), Int. Congr. Ser., 1233, 161-169.
[Hayaishi 1996] Hayaishi, O. Utilization of superoxide anion by indoleamine oxygenase-catalyzed tryptophan and indoleamine oxidation (1996), Adv. Exp. Med. Biol., 398, 285-289.
[Watanabe 1980] Watanabe, Y.; Fujiwara, M.; Yoshida, R.; Hayaishi, O. Stereospecificity of hepatic L-tryptophan 2,3-dioxygenase (1980), Biochem. J., 189, 393-405.
[Sono 1989b] Sono, M.; Cady, S.G. Enzyme kinetic and spectroscopic studies of inhibitor and effector interactions with indoleamine 2,3-dioxygenase. 1. Norharman and 4-phenylimidazole binding to the enzyme as inhibitors and heme ligands (1989), Biochemistry, 28, 5392-5399.
[Sono 1989c] Sono, M. Enzyme kinetic and spectroscopic studies of inhibitor and effector interactions with indoleamine 2,3-dioxygenase. 2. Evidence for the existence of another binding site in the enzyme for indole derivative effectors (1989), Biochemistry, 28, 5400-5407.
[Yamamoto 1967] Yamamoto, S.; Hayaishi, O. Tryptophan pyrrolase of rabbit intestine (1967), J. Biol. Chem., 242 (22), 5260-5266.
[Hirata 1977] Hirata, F.; Ohnishi, T.; Hayaishi, O. Indoleamine 2,3-dioxygenase. Characterization and properties of enzyme. O2- complex (1977), J. Biol. Chem., 252, 4637-4642.
[Kobayashi 1989] Kobayashi, K.; Hayashi, K.; Sono, M. Effects of tryptophan and pH on the kinetics of superoxide radical binding to indoleamine 2,3-dioxygenase studied by pulse radiolysis (1989), J. Biol. Chem., 264, 15280-15283.
[Loh 1972] Loh, H.H.; Berg, C.P. D-Tryptophan pyrrolase activity in the liver and the intestine of the rat (1972), J. Nutr., 102, 1331-1339.
[Thomas 1999] Thomas, S.R.; Stocker, R. Redox reactions related to indoleamine 2,3-dioxygenase and tryptophan metabolism along the kynurenine pathway (1999), Redox Rep., 4, 199-220.
[Takikawa 2005] Takikawa, O. Biochemical and medical aspects of the indoleamine 2,3-dioxygenase-initiated L-tryptophan metabolism (2005), Biochem. Biophys. Res. Commun., 338, 12-19.
[Comai 2005] Comai, S.; Costa, C.V.; Ragazzi, E.; Bertazzo, A.; Allegri, G. The effect of age on the enzyme activities of tryptophan metabolism along the kynurenine pathway in rats (2005), Clin. Chim. Acta, 360, 67-80.
[Comai 2006] Comai, S.; Bertazzo, A.; Ragazzi, E.; Caparrotta, L.; Costa, C.V.; Allegri, G. Influence of age on Cu/Zn-superoxide dismutase and indole 2,3-dioxygenase activities in rat tissues (2006), Ital. J. Biochem., 54, 232-239.
[Yuasa 2007] Yuasa, H.J.; Takubo, M.; Takahashi, A.; Hasegawa, T.; Noma, H.; Suzuki, T. Evolution of vertebrate indoleamine 2,3-dioxygenases (2007), J. Mol. Evol., 65, 705-714.
[Liao 2007] Liao, M.; Pabarcus, M.K.; Wang, Y.; Hefner, C.; Maltby, D.A.; Medzihradszky, K.F.; Salas-Castillo, S.P.; Yan, J.; Maher, J.J.; Correia, M.A. Impaired dexamethasone-mediated induction of tryptophan 2,3-dioxygenase in heme-deficient rat hepatocytes: translational control by a hepatic eIF2alpha kinase, the heme-regulated inhibitor (2007), J. Pharmacol. Exp. Ther., 323, 979-989.
[Rafice 2009] Rafice, S.A.; Chauhan, N.; Efimov, I.; Basran, J.; Raven, E.L. Oxidation of L-tryptophan in biology: a comparison between tryptophan 2,3-dioxygenase and indoleamine 2,3-dioxygenase (2009), Biochem. Soc. Trans., 37, 408-412.
[Mueller 2008b] Mueller, A.C.; Daya, S. Acyclovir inhibits rat liver tryptophan-2,3-dioxygenase and induces a concomitant rise in brain serotonin and 5-hydroxyindole acetic acid levels (2008), Metab. Brain Dis., 23, 351-360.
[Forouzandeh 2010] Forouzandeh, F.; Jalili, R.B.; Hartwell, R.V.; Allan, S.E.; Boyce, S.; Supp, D.; Ghahary, A. Local expression of indoleamine 2,3-dioxygenase suppresses T-cell-mediated rejection of an engineered bilayer skin substitute (2010), Wound Repair Regen., 18, 614-623.